Pathway: (R)-pantothenate biosynthesis
Organism: Escherichia coli O6:K15:H31 (strain 536 / UPEC)

Class: Cofactor biosynthesis

Sub-pathway: (R)-pantoate from 3-methyl-2-oxobutanoate
Step 1 of 2: 3-methyl-2-oxobutanoate hydroxymethyltransferase, gene panB (ECP_0143), UniProt Q0TLJ8, EC 2.1.2.11
  (6R)-5,10-methylene-5,6,7,8-tetrahydrofolate + 3-methyl-2-oxobutanoate + H2O = 2-dehydropantoate + (6S)-5,6,7,8-tetrahydrofolate [RHEA:11824]
  Cofactors: Mg(2+)
  Location: Cytoplasm
  Evidence for the pathway: by sequence model

Sub-pathway: beta-alanine from L-aspartate
Step 1 of 1: Aspartate 1-decarboxylase, gene panD (ECP_0139), UniProt Q0TLK2, EC 4.1.1.11
  L-aspartate + H(+) = beta-alanine + CO2 [RHEA:19497]
  Cofactors: pyruvate
  Location: Cytoplasm
  Evidence for the pathway: by sequence model

Sub-pathway: (R)-pantothenate from (R)-pantoate and beta-alanine
Step 1 of 1: Pantothenate synthetase, gene panC (ECP_0142), UniProt Q0TLJ9, EC 6.3.2.1
  (R)-pantoate + beta-alanine + ATP = (R)-pantothenate + AMP + diphosphate + H(+) [RHEA:10912]
  Location: Cytoplasm
  Function: Catalyzes the condensation of pantoate with beta-alanine in an ATP-dependent reaction via a pantoyl-adenylate intermediate.
  Evidence for the pathway: by sequence model
